# PNO1
Organism: Homo sapiens
Identifier: Q9NRX1
Protein name: RNA-binding protein PNO1

Regulation collected from pathway and interaction resources:
AR (Androgen receptor) regulates transcription of PNO1 [HTRIdb; PMID 20610535]
FOXP3 (Forkhead box protein P3) regulates transcription of PNO1 [HTRIdb; PMID 20554955]
Binding partners, no direction known: ATP5F1C [HPRD, SPIKE; PMID 16169070]; GSTP1 [HPRD, SPIKE; PMID 16169070]; IGFBP5 [HPRD, SPIKE; PMID 16169070]; KLF6 [HPRD, SPIKE; PMID 16169070]; NOB1 [HINT, HuRI, IntAct; PMID 29875412, 33208940, 33908345, 33961781, 36321656, 32296183]; RXRG [HPRD, SPIKE; PMID 16169070]; SGSM2 [HPRD, SPIKE; PMID 16169070]

Intercellular roles and location: intracellular